Relations of Homo sapiens GTPBP6 in Comparative Toxicogenomics Database, through Pathway Commons

GTPBP6 is affected by 17beta-estradiol [PMID 31614463]; 2,3-dimethoxynaphthalene-1,4-dione [PMID 17547211]; antimony(0) [PMID 17547211]; cadmium atom [PMID 17547211]; cadmium dichloride [PMID 17547211]; chromium(6+) [PMID 30690063]; cisplatin [PMID 27594783]; copper(II) chloride [PMID 17211630]; dipotassium bis[mu-tartrato(4-)]diantimonate(2-) trihydrate [PMID 17547211]; disodium selenite [PMID 18175754]; methyl methanesulfonate [PMID 23649840]; nickel sulfate [PMID 22714537]; ouabain [PMID 16412265]; ozone [PMID 35430440]; potassium chromate [PMID 22714537]; potassium dichromate [PMID 11678601]; ribonucleotide; sodium arsenite [PMID 22714537]; toluene [PMID 26717081]; trichostatin A [PMID 28542535]; valproic acid [PMID 29154799].